MNXR197991: campestanol,NADPH---hemoprotein reductase:oxygen 22S-oxidoreductase (hydroxylating)

Reaction: 6-Deoxocathasterone + [Oxidized NADPH---hemoprotein reductase] + H2O = Campestanol + [Reduced NADPH---hemoprotein reductase] + O2
Not balanced or not checked.
Compounds:
- 6-Deoxocathasterone (MNXM1371646; keggC:C15798), C28H50O2, charge 0, SMILES CC(C)[C@H](C)C[C@H](O)[C@@H](C)[C@H]1CCC2[C@@H]3CC[C@H]4C[C@@H](O)CC[C@]4(C)[C@H]3CC[C@@]21C
- [Oxidized NADPH---hemoprotein reductase] (MNXM729103; keggC:C03161)
- H2O (WATER; mnx:WATER), H2O, charge 0, SMILES [H]O[H]
- Campestanol (MNXM1371754; keggC:C15787), C28H50O, charge 0, SMILES CC(C)[C@H](C)CC[C@@H](C)[C@H]1CCC2[C@@H]3CC[C@H]4C[C@@H](O)CC[C@]4(C)[C@H]3CC[C@@]21C
- [Reduced NADPH---hemoprotein reductase] (MNXM728239; keggC:C03024)
- O2 (MNXM735438; chebi:15379), O2, charge 0, SMILES O=O
EC numbers: 1.14.14.178 (steroid 22S-hydroxylase)

The same reaction in each source database:
- KEGG R07454 (campestanol,NADPH---hemoprotein reductase:oxygen 22S-oxidoreductase (hydroxylating)): Campestanol + Oxygen + [Reduced NADPH---hemoprotein reductase] <=> 6-Deoxocathasterone + [Oxidized NADPH---hemoprotein reductase] + H2O
